PLS1 (Homo sapiens): relations recorded in Comparative Toxicogenomics Database
This database curates links between chemicals and genes. Its gene-to-gene pairs are inferred by rule, often only because both genes are linked to the same chemical, so the cited papers may not show a direct effect.

PLS1 has its expression controlled by NOG [PMID 27188386]; TGFB1 [PMID 30165855].
PLS1 is affected by (-)-epigallocatechin 3-gallate [PMID 22079256, 31195006]; 17beta-estradiol [PMID 30165855]; 2,2',4,4'-Tetrabromodiphenyl ether [PMID 31675489]; 2,2',5,5'-tetrachlorobiphenyl [PMID 36804509]; 2,4,6-tribromophenol [PMID 31675489]; 2,4-dibromophenyl 2,4,6-tribromophenyl ether [PMID 31675489]; 3,3',5,5'-tetrabromobisphenol A [PMID 31675489]; Arsenic [PMID 25304211]; CGP 52608 [PMID 28238834]; acrolein [PMID 32699268]; afimoxifene [PMID 21233418]; alpha-pinene [PMID 32699268]; amiodarone [PMID 19774075]; benzo[a]pyrene [PMID 27901495]; bisphenol A [PMID 31675489, 35999755]; caffeine [PMID 31195006]; carbamazepine [PMID 25979313]; chromium(6+) [PMID 28472532, 30690063]; cisplatin [PMID 21858171]; cyclosporin A [PMID 19770486, 20106945]; decabromodiphenyl ether [PMID 31675489]; deguelin [PMID 33512557]; dicrotophos [PMID 28302478]; dioxygen [PMID 26516004]; dorsomorphin [PMID 27188386].
PLS1 is affected by doxorubicin [PMID 29803840]; entinostat [PMID 26272509, 27188386]; estrogen [PMID 21233418]; ivermectin [PMID 32959892]; methylmercury chloride [PMID 23179753, 27188386]; ozone [PMID 32699268]; paracetamol [PMID 21420995, 26690555, 29067470]; perfluorohexanesulfonic acid [PMID 25812627]; perfluorononanoic acid [PMID 25812627]; perfluorooctanoic acid [PMID 25812627]; phenobarbital [PMID 19159669, 23091169]; piroxicam [PMID 21858171]; potassium chromate [PMID 22079256, 22714537]; quercetin [PMID 21632981]; rotenone [PMID 33512557]; silicon dioxide [PMID 25895662]; temozolomide [PMID 31758290]; testosterone [PMID 33359661]; trichostatin A [PMID 24935251, 28542535]; valproic acid [PMID 19101580, 23179753, 24383497, 24935251, 25979313, 26272509 and 1 more]; volatile organic compound [PMID 32699268]; vorinostat [PMID 27188386].
PLS1 is in a complex with RORA.